5-Nitroanthanilate degradation pathway (EAWAG Biocatalysis/Biodegradation Database)

Streptomyces scabies produces 5-nitroanthranilate (5NAA), but its physiological role is not known (RR King, CH Lawrence and LA Calhoun, 1998, Phytochemistry, 49: 1265-1267). Synthetic 5NAA is used as the starting material for other nitroaromatic compounds and dyes (Baxter and Bennion, May 1956, U.S. patent 749,320.23).
Bradyrhizobium JS329 can use 5NAA as its sole source of carbon, nitrogen, and energy. The degradation pathway involves an unusual hydrolytic removal of the amino group to form 5-nitrosalicylate, followed by ring cleavage without removal of the nitro group, proposed to produce 4-nitro-6-oxohepta-2,4-dienodioate (Qu and Spain, 2010).

Reactions in order from the starting compound:
1. 5-Nitroanthranilate (Nc1ccc(cc1C([O-])=O)[N+]([O-])=O) + H2O + H+ => 5-Nitrosalicylate (Oc1ccc(cc1C([O-])=O)[N+]([O-])=O) + NH4+; catalysed by 5-nitroanthranilate aminohydrolase (EC 3.5.99.8); rule bt0388: 4-Nitroaniline derivative to 4-Nitrophenol derivative; reference: Qu Y, Spain JC. Appl Environ Microbiol (2010) 76(5): 1417-22.
2. 5-Nitrosalicylate (Oc1ccc(cc1C([O-])=O)[N+]([O-])=O) + O2 => 4-Nitro-6-oxohepta-2,4-dienedioate ([O-]C(=O)\C=C/C(=C\C(=O)C([O-])=O)/[N+]([O-])=O); catalysed by 5-nitrosalicylate 1,2-dioxygenase (EC 1.13.11.64); rule bt0184: 2-Hydroxy-5-aminobenzoate derivate to 4-Amino-6-oxohepta-2,4-dienedioate derivative; reference: Qu Y, Spain JC. Appl Environ Microbiol (2010) 76(5): 1417-22.

Text map:
            5-Nitroanthranilate
          Bradyrhizobium sp. JS329
                     |
                     |
                     | 5-nitroanthanilate
                     | aminohydrolase
                     |
                     v
             5-Nitrosalicylate
                     |
                     |
                     | 5-nitrosalicylate
                     | 1,2-dioxygenase
                     |
                     v
           [4-Nitro-6-oxohepta-]
             [2,4-dienedioate]